EXOC4: innate immunity interactions
Curated in InnateDB. Organism: Homo sapiens.

- EXOC3 physically interacts with EXOC4 (physical interaction). coimmunoprecipitation, epithelial cell, bronchial epithelium, PMID 17018283
- EXOC4 interacts with Stat3 (physical association). pull down, epithelial cell, embryonic kidney cell line, PMID 24013128
- EXOC4 physically interacts with EXOC2 (physical interaction). coimmunoprecipitation, epithelial cell, bronchial epithelium, PMID 17018283
- EXOC4 physically interacts with TBK1 (physical interaction). coimmunoprecipitation, epithelial cell, bronchial epithelium, PMID 17018283